VIM: innate immunity interactions
Curated in InnateDB. Organism: Homo sapiens.

ITGB3 physically associate with VIM (physical association). anti bait coimmunoprecipitation, platelet, peripheral blood, PMID 18840708
PLA2G4A physically associate with VIM (physical association). anti bait coimmunoprecipitation, platelet, peripheral blood, PMID 18840708